Caption: A metabolic pathway scheme summarizing the metabolic changes in ripe red tomato fruits expressing the AroG 209-9 gene. Metabolites whose levels significantly increased or decreased in the transgenic fruits (peel and flesh), compared to the WT, are marked in red (fold-increased) or blue (fold-decreased). Circles mark the volatiles that were detected only in the ripe red developing stage. Broken arrows represent several consecutive enzymic steps.
Paper: Tomato fruits expressing a bacterial feedback-insensitive 3-deoxy-d-arabino-heptulosonate 7-phosphate synthase of the shikimate pathway possess enhanced levels of multiple specialized metabolites and upgraded aroma. Vered Tzin, et al. J Exp Bot. 2013 Nov;64(14):4441-4452. PMC3808321, F6
Pathway figure: A metabolic pathway scheme summarizing the metabolic changes in ripe red tomato fruits expressing the AroG 209-9 gene
